MNXR175202: ATP phosphohydrolase (fatty-acyl-CoA-transporting)

Reaction: eicosanoyl-CoA [side 1] + H(+) [side 2] + ADP [side 2] + phosphate [side 2] = eicosanoyl-CoA [side 2] + ATP [side 2] + H2O [side 2]
Mass and charge balanced. Transport between compartments.
Compounds:
- eicosanoyl-CoA (MNXM1103962; chebi:57380), C41H70N7O17P3S, charge -4, SMILES CCCCCCCCCCCCCCCCCCCC(=O)SCCNC(=O)CCNC(=O)[C@H](O)C(C)(C)COP(=O)([O-])OP(=O)([O-])OC[C@H]1O[C@@H](N2C=NC3=C2N=CN=C3N)[C@H](O)[C@@H]1OP(=O)([O-])[O-]
- H(+) (MNXM1; mnx:PROTON), H, charge 1, SMILES [H+]
- ADP (MNXM40333; chebi:456216), C10H12N5O10P2, charge -3, SMILES NC1=NC=NC2=C1N=CN2[C@@H]1O[C@H](COP(=O)([O-])OP(=O)([O-])[O-])[C@@H](O)[C@H]1O
- phosphate (MNXM9; chebi:43474), HO4P, charge -2, SMILES [H]OP(=O)([O-])[O-]
- ATP (MNXM3; chebi:30616), C10H12N5O13P3, charge -4, SMILES NC1=NC=NC2=C1N=CN2[C@@H]1O[C@H](COP(=O)([O-])OP(=O)([O-])OP(=O)([O-])[O-])[C@@H](O)[C@H]1O
- H2O (WATER; mnx:WATER), H2O, charge 0, SMILES [H]O[H]
EC numbers: 3.6.3.47 (Transferred entry: 7.6.2.4)

The same reaction in each source database:
- ModelSEED rxn18902 (ATP phosphohydrolase (fatty-acyl-CoA-transporting); 3.6.3.47-RXN.cx.metaexp.CPD-9965_CPD-9965; fatty-acyl-CoA-transporting ATPase): H2O [inside] + ATP [inside] + Icosanoyl-CoA [inside] = ADP [inside] + Phosphate [inside] + H+ [inside] + Icosanoyl-CoA [outside]
